Organism: Homo sapiens
Location: Nucleus; Cytoplasm
General function: Involved in protein binding
Specific function: Transcriptional coactivator for CREB1 which activates transcription through both consensus and variant cAMP response element (CRE) sites. Acts as a coactivator, in the SIK/TORC signaling pathway, being active when dephosphorylated and acts independently of CREB1 'Ser-133' phosphorylation. Enhances the interaction of CREB1 with TAF4. Regulates gluconeogenesis as a component of the LKB1/AMPK/TORC2 signaling pathway. Regulates the expression of specific genes such as the steroidogenic gene, StAR. Potent coactivator of PPARGC1A and inducer of mitochondrial biogenesis in muscle cells. Also coactivator for TAX activation of the human T-cell leukemia virus type 1 (HTLV-1) long terminal repeats (LTR)

## Associated metabolites
Calcium; Cyclic AMP

## References
PMID 15489334, PMID 16710414, PMID 19608861, PMID 18669648, PMID 19690332, PMID 19413330, PMID 16964243, PMID 18220336, PMID 14536081, PMID 14506290, PMID 15454081, PMID 15589160, PMID 16817901, PMID 16809310, PMID 16980408, PMID 17210223, PMID 17950019

Protein: CREB-regulated transcription coactivator 2 (gene CRTC2, UniProt Q53ET0, HMDBP07633, locus 1q21.3); also called TORC-2, Transducer of CREB protein 2, Transducer of regulated cAMP response element-binding protein 2